MNXR159007: reaction in the MetaNetX namespace

Reaction: 3-methylbutanoate + ATP = propanoyl phosphate + ADP
Not balanced or not checked.
Compounds:
- 3-methylbutanoate (MNXM1137662; chebi:48942), C5H9O2, charge -1, SMILES CC(C)CC(=O)[O-]
- ATP (MNXM3; chebi:30616), C10H12N5O13P3, charge -4, SMILES NC1=NC=NC2=C1N=CN2[C@@H]1O[C@H](COP(=O)([O-])OP(=O)([O-])OP(=O)([O-])[O-])[C@@H](O)[C@H]1O
- propanoyl phosphate (MNXM1499; chebi:58933), C3H5O5P, charge -2, SMILES CCC(=O)OP(=O)([O-])[O-]
- ADP (MNXM40333; chebi:456216), C10H12N5O10P2, charge -3, SMILES NC1=NC=NC2=C1N=CN2[C@@H]1O[C@H](COP(=O)([O-])OP(=O)([O-])[O-])[C@@H](O)[C@H]1O

The same reaction in each source database:
- BiGG IPPT: ATP C10H12N5O13P3 + Isovalerate = ADP C10H12N5O10P2 + Propanoyl phosphate
